RGS13 (Homo sapiens): relations recorded in Comparative Toxicogenomics Database
Gene-to-gene relations here were derived automatically, often by joining two papers through a shared chemical. They need not mean that one gene acts on the other.

RGS13 is affected by 17beta-estradiol [PMID 14699072]; 5-fluorouracil [PMID 16803524]; CGP 52608 [PMID 28238834]; Zinc deficiency [PMID 16979875]; all-trans-retinoic acid [PMID 23724009, 33167477]; benzo[a]pyrene [PMID 27901495]; carbamazepine [PMID 25979313]; cytarabine [PMID 21198554]; doxorubicin [PMID 16404146]; ethyl methanesulfonate [PMID 23649840]; formaldehyde [PMID 23649840]; methyl methanesulfonate [PMID 23649840]; methylmercury chloride [PMID 23179753, 27188386]; niclosamide [PMID 36318118]; perfluorooctanoic acid [PMID 36326898]; phorbol 13-acetate 12-myristate [PMID 16979875]; raloxifene hydrochloride [PMID 14699072]; tamoxifen [PMID 14699072]; triclosan [PMID 30510588]; valproic acid [PMID 23179753, 25979313, 27188386].
RGS13 is in a complex with RORA.